microRNA: hsa-miR-613
Species: Homo sapiens
Database: miRTarBase
Content: experimentally tested microRNA to target interactions; genes are those of the organism named

Repressed targets with strong evidence (8):
- ABCA1 (ATP binding cassette subfamily A member 1): qRT-PCR, Luciferase reporter assay, Western blot (site UCAUCAUUGGCCCUCAUUCCAAGCA); PMID 24751522
- NR1H3 (nuclear receptor subfamily 1 group H member 3): ChIP-seq, Luciferase reporter assay, qRT-PCR, Western blot (site GAGAAGGGCAAACATTCCT); Luciferase reporter assay (site gagaagggcaaacauuccugggag, gagaagggcaacacguaaugggag); qRT-PCR, Luciferase reporter assay, Western blot (site CUGAGAAGGGCAAACAUUCUGGGAG); PMID 21310851, 23496987, 24751522
- DNMT3B (DNA methyltransferase 3 beta): Luciferase reporter assay, Western blotting, qRT-PCR (site cuuuuacccGGCACAUUCCc); PMID 36061358
- BDNF (brain derived neurotrophic factor): Luciferase reporter assay, qRT-PCR, Western blot; PMID 27545218
- NAMPT (nicotinamide phosphoribosyltransferase): Luciferase reporter assay, Western blotting (site uuuuguaguuuuACAUUCCu); PMID 34101492
- KRAS (KRas proto-oncogene, GTPase): Luciferase reporter assay, qRT-PCR, Western blot; PMID 26631045
- CDK4 (cyclin dependent kinase 4): Luciferase reporter assay, Western blot; PMID 26744345
- CYTOR (cytoskeleton regulator RNA): Luciferase reporter assay, qRT-PCR; PMID 32266320

Weak evidence from HITS-CLIP, PMID 19536157 (2):
- SPTLC3 (serine palmitoyltransferase long chain base subunit 3)
- ZNF79 (zinc finger protein 79)

Weak evidence from HITS-CLIP, PMID 23313552 (6):
- ALPI (alkaline phosphatase, intestinal)
- ANP32B (acidic nuclear phosphoprotein 32 family member B)
- PLAGL2 (PLAG1 like zinc finger 2)
- STX12 (syntaxin 12)
- TM4SF1 (transmembrane 4 L six family member 1)
- ZNF185 (zinc finger protein 185 with LIM domain)

Weak evidence from HITS-CLIP, PMID 23824327 (3):
FYB1, FAM216B, ATP5F1E

Weak evidence from HITS-CLIP, PMID 27418678 (4):
PAX3 ABI2 CREB3L2 TRIM56

Weak evidence from HITS-CLIP, PMID 28735896 (1):
DLK1

Weak evidence from PAR-CLIP, PMID 20371350 (6):
QSER1, ZNF215, ZBED3, KCNJ2, ANP32E, LRRC59

Weak evidence from PAR-CLIP, PMID 21572407 (5):
- KLF13 (KLF transcription factor 13)
- RIMOC1 (RAB7A interacting MON1-CCZ1 complex subunit 1)
- SERP1 (stress associated endoplasmic reticulum protein 1)
- HNRNPA1 (heterogeneous nuclear ribonucleoprotein A1)
- RNF138 (ring finger protein 138)

Weak evidence from PAR-CLIP, PMID 22012620 (4):
NUDT21, TFAM, SULT1B1, VSTM5

Weak evidence from PAR-CLIP, PMID 22100165 (6):
C8A, FGD4, RIMS4, STAMBP, TMEM132E-DT, TOX4

Weak evidence from PAR-CLIP, PMID 22291592 (1):
MYEF2

Weak evidence from PAR-CLIP, PMID 23446348 (5):
- NUP50 (nucleoporin 50)
- ARPP19 (cAMP regulated phosphoprotein 19)
- CRK (CRK proto-oncogene, adaptor protein)
- ZCCHC3 (zinc finger CCHC-type containing 3)
- HSP90B1 (heat shock protein 90 beta family member 1)

Weak evidence from PAR-CLIP, PMID 23592263 (25):
- MRPS27 (mitochondrial ribosomal protein S27)
- FNDC3A (fibronectin type III domain containing 3A)
- WBP2 (WW domain binding protein 2)
- BSCL2 (BSCL2 lipid droplet biogenesis associated, seipin)
- WEE1 (WEE1 G2 checkpoint kinase)
- ANK1 (ankyrin 1)
- H3-3B (H3.3 histone B)
- NFAT5 (nuclear factor of activated T cells 5)
- PPP2R1B (protein phosphatase 2 scaffold subunit Abeta)
- CALM2 (calmodulin 2)
- MATR3 (matrin 3)
- NT5C1B (5'-nucleotidase, cytosolic IB)
- TSPAN1 (tetraspanin 1)
- SMKR1 (small lysine rich protein 1)
- STX6 (syntaxin 6)
- H3-5 (H3.5 histone)
- NT5C1B-RDH14 (NT5C1B-RDH14 readthrough)
- RAB5C (RAB5C, member RAS oncogene family)
- CHML (CHM like Rab escort protein)
- CERS2 (ceramide synthase 2)
- RGP1 (RGP1 partner of RAB6A GEF complex)
- EIF1AX (eukaryotic translation initiation factor 1A X-linked)
- DDX19B (DEAD-box helicase 19B)
- SALL2 (spalt like transcription factor 2)
- PSMA7 (proteasome 20S subunit alpha 7)

Weak evidence from PAR-CLIP, PMID 24398324 (1):
- PTMA (prothymosin alpha)

Weak evidence from PAR-CLIP, PMID 26701625 (5):
- SLC25A22 (solute carrier family 25 member 22)
- PRR14L (proline rich 14 like)
- PPIB (peptidylprolyl isomerase B)
- ZBTB20 (zinc finger and BTB domain containing 20)
- STK35 (serine/threonine kinase 35)

Weak evidence from PAR-CLIP, PMID 27292025 (7):
BCL7B, CAPZA1, CLCN3, CLDN12, COQ7, EXOSC2, NDUFS1

Weak evidence from qRT-PCR, PMID 24064622 (1):
TIMP3
